Protein: ANP32B (acidic nuclear phosphoprotein 32 family member B)
Species: Homo sapiens
Database: PhosphoSitePlus regulatory sites
Protein type: Chaperone
UniProt: Q92688

Modified sites with a known effect (1):
- T244 phosphorylation: GEKRKREtDDEGEDD | function: intracellular localization | process: transcription, altered | note: regulates the nucleocytoplasmic translocation of CD83 mRNA and its expression; leads to the translocation of the protein from the nucleus to the cytoplasm;  required for efficient CD83 expression | PMID 17178712; 19130553
